pla2g4aa (ZFIN:ZDB-GENE-990415-45)
GO-CAM causal activity model. Organism: Danio rerio.

Annotated activities:
- pla2g4aa has glycerophospholipase activity [direct assay: PMID 26644349]
- pla2g4aa acts causally upstream of or within response to wounding [mutant phenotype: PMID 23934216]
- pla2g4aa acts causally upstream of or within inflammatory response to wounding [mutant phenotype: PMID 27203112]
- pla2g4aa acts causally upstream of or within regulation of G1/S transition of mitotic cell cycle [genetic interaction: PMID 26644349]
- pla2g4aa acts causally upstream of or within ovarian follicle development [expression pattern: PMID 19551897]